ALB
Organism: Homo sapiens
Protein name: Albumin

Receptors in cell-cell communication lists:
1. LRP2 (Low-density lipoprotein receptor-related protein 2): listed by Baccin 2019 (via LIANA), CellTalkDB, Cellinker (via LIANA), ConnectomeDB2025, EMBRACE (via LIANA), LIANA consensus, LRdb, NicheNet v2, OmniPath ligrecextra, Ramilowski 2015, connectomeDB2020, iTALK; secreted ligand; inferred from the human pair; literature supported; PMID 11158855, 8898021, 16713569
2. B2M+FCGRT: listed by CellPhoneDB (via LIANA), CellPhoneDB v5, LIANA consensus, OmniPath ligrecextra; ligand-receptor
3. FCGRT (IgG receptor FcRn large subunit p51): listed by ConnectomeDB2025; PMID 16605266
4. VCAM1 (Vascular cell adhesion protein 1): listed by Cellinker (via LIANA)